isopropanol biosynthesis (engineered) (MetaCyc pathway; reactions matched in BKMS-react)

- alcohol dehydrogenase (EC 1.1.1.1) [Homo sapiens ADH1A, ADH1B, ADH1C, ADH6, ADH7, ADH5; Mus musculus Adh1, Adh7, Adh5; Saccharomyces cerevisiae S288C ADH1, ADH2, ADH3, ADH4, ADH5, SFA1; Escherichia coli K-12 yiaY, adhE, adhP, eutG, frmA; Arabidopsis thaliana ADH1, At1g22430, At1g22440, At1g32780, At1g64710, At4g22110, At5g24760, At5g42250, ADH2]; glycerol 2-dehydrogenase (NADP+) (EC 1.1.1.156) [Saccharomyces cerevisiae S288C GCY1]; carbonyl reductase (NADPH) (EC 1.1.1.184) [Homo sapiens CBR1, CBR3, DHRS4; Mus musculus Cbr1, Cbr2, Cbr3, Dhrs4]; alcohol dehydrogenase (NADP+) (EC 1.1.1.2) [Homo sapiens AKR1A1, AKR7A3; Mus musculus Akr1a1; Saccharomyces cerevisiae S288C ADH6, ADH7, YPR1; Escherichia coli K-12 ahr, dkgA, dkgB, gpr, yahK, yeaE, yqhD]; (R,R)-butanediol dehydrogenase (EC 1.1.1.4) [Homo sapiens SORD; Saccharomyces cerevisiae S288C BDH1; Bacillus subtilis subsp. subtilis str. 168 bdhA]; alcohol dehydrogenase [NAD(P)+] (EC 1.1.1.71) [Homo sapiens CBR1; Mus musculus Cbr1]; isopropanol dehydrogenase (NADP+) (EC 1.1.1.80); (R)-specific secondary alcohol dehydrogenase (NADH) (EC 1.1.1.B4): propan-2-ol + NADP+ = acetone + NADPH + H+
   note: natural substrates
   ids: KEGG R01550; MetaCyc ISOPROPANOL-DEHYDROGENASE-NADP+-RXN; SABIO-RK 1709; BRENDA BR29340
- pyruvate synthase (EC 1.2.7.1); 2-oxoacid oxidoreductase (ferredoxin) (EC 1.2.7.11); 3-methyl-2-oxobutanoate dehydrogenase (ferredoxin) (EC 1.2.7.7): pyruvate + CoA + oxidized ferredoxin = acetyl-CoA + CO2 + reduced ferredoxin + 2 H+
   note: natural substrates, generic, protein
   ids: KEGG R01196; MetaCyc PYRUFLAVREDUCT-RXN; BRENDA BR29433
- acetyl-CoA C-myristoyltransferase (EC 2.3.1.155) [Homo sapiens SCP2, ACAA1; Mus musculus Scp2, Acaa1a, Acaa1b]; acetyl-CoA C-acyltransferase (EC 2.3.1.16) [Homo sapiens HADHB, SCP2, ACAA1, ACAA2; Mus musculus Hadhb, Scp2, Acaa1a, Acaa1b, Acaa2; Saccharomyces cerevisiae S288C POT1; Escherichia coli K-12 fadA, fadI; Arabidopsis thaliana KAT1, PED1, KAT5; Bacillus subtilis subsp. subtilis str. 168 fadA]; [acyl-carrier-protein] S-acetyltransferase (EC 2.3.1.38) [Homo sapiens FASN; Mus musculus Fasn; Saccharomyces cerevisiae S288C FAS1]; acetyl-CoA C-acetyltransferase (EC 2.3.1.9) [Homo sapiens ACAT2, ACAA1, ACAT1, ACAA2; Mus musculus Acat2, Acaa1a, Acaa1b, Acat1, Acaa2; Saccharomyces cerevisiae S288C ERG10; Escherichia coli K-12 atoB, yqeF; Arabidopsis thaliana ACCT1, ACCT2; Bacillus subtilis subsp. subtilis str. 168 mmgA]; hydroxymethylglutaryl-CoA reductase (NADPH) (EC 1.1.1.34) [Homo sapiens HMGCR; Mus musculus Hmgcr; Saccharomyces cerevisiae S288C HMG1, HMG2; Arabidopsis thaliana HMG1, HMG2]: 2 acetyl-CoA = CoA + acetoacetyl-CoA
   note: natural substrates
   ids: KEGG R00238; MetaCyc ACETYL-COA-ACETYLTRANSFER-RXN; SABIO-RK 531; BRENDA BR44092
- acetyl-CoA hydrolase (EC 3.1.2.1) [Homo sapiens ACOT12, ACOT8, ACAA2; Mus musculus Acot12, Acot8, Acaa2; Saccharomyces cerevisiae S288C ACH1, EAT1]; acetoacetyl-CoA hydrolase (EC 3.1.2.11) [Homo sapiens ACOT8; Mus musculus Acot8]; ADP-dependent short-chain-acyl-CoA hydrolase (EC 3.1.2.18); 2-aminobenzoylacetyl-CoA thioesterase (EC 3.1.2.32): acetoacetyl-CoA + H2O = CoA + acetoacetate
   note: catalysed by two enzymes (see R01978+R01360); natural substrates
   ids: KEGG R01358; MetaCyc ACETOACETYL-COA-HYDROLASE-RXN; BRENDA BR10671
- acetoacetate decarboxylase (EC 4.1.1.4); 2-oxopropyl-CoM reductase (carboxylating) (EC 1.8.1.5): acetoacetate = acetone + CO2
   note: natural substrates
   ids: KEGG R01366; MetaCyc ACETOACETATE-DECARBOXYLASE-RXN; SABIO-RK 1568; BRENDA BR299
Gene names in square brackets are Swiss-Prot proteins with that EC number.